MNXR200786: reaction in the MetaNetX namespace

Reaction: holo-[peptidyl-carrier protein] + L-glutamyl-5'-AMP = L-glutamyl-[peptidyl-carrier protein] + AMP
Not balanced or not checked.
Compounds:
- holo-[peptidyl-carrier protein] (MNXM1090317; rheaG:11480)
- L-glutamyl-5'-AMP (MNXM747803; chebi:144941), C15H20N6O10P, charge -1, SMILES NC1=NC=NC2=C1N=CN2[C@@H]1O[C@H](COP(=O)([O-])OC(=O)[C@@H]([NH3+])CCC(=O)[O-])[C@@H](O)[C@H]1O
- L-glutamyl-[peptidyl-carrier protein] (MNXM1563211; rheaG:16100)
- AMP (MNXM728294; chebi:456215), C10H12N5O7P, charge -2, SMILES NC1=NC=NC2=C1N=CN2[C@@H]1O[C@H](COP(=O)([O-])[O-])[C@@H](O)[C@H]1O

The same reaction in each source database:
- Rhea 62448: L-glutamyl-5'-AMP + holo-[peptidyl-carrier protein] = L-glutamyl-[peptidyl-carrier protein] + AMP + H(+)
